PHOTODYNAMIC THERAPY OF CANCER: AN UPDATE
PHOTODYNAMIC THERAPY OF CANCER: AN UPDATE. Patrizia Agostinis, et al. CA Cancer J Clin. ;61(4):250-281. PMC3209659, F4

Apoptosis is morphologically characterized by chromatin condensation, cleavage of chromosomal DNA into internucleosomal fragments, cell shrinkage, membrane blebbing and formation of apoptotic bodies without plasma membrane breakdown. Typically apoptotic cells release “find me” and “eat me” signals required for the clearance of the remaining corpses by phagocytic cells. At the biochemical level, apoptosis entails the activation of caspases, a highly conserved family of cysteine-dependent aspartate-specific proteases. Necrosis is morphologically characterized by vacuolization of the cytoplasm, swelling and breakdown of the plasma membrane resulting in an inflammatory reaction due to release of cellular contents and pro-inflammatory molecules. Classically, necrosis is thought to be the result of pathological insults or be caused by a bio-energetic catastrophe, ATP depletion to a level incompatible with cell survival. The biochemistry of necrosis is characterized mostly in negative terms by the absence of caspase activation, cytochrome c release and DNA oligonucleosomal fragmentation. Autophagy is characterized by a massive vacuolization of the cytoplasm. Autophagic cytoplasmic degradation requires the formation of a double-membrane structure called the autophagosome, which sequesters cytoplasmic components as well as organelles and traffics them to the lysosomes. Autophagosome-lysosome fusion results in the degradation of the cytoplasmic components by the lysosomal hydrolazes. In adult organisms, autophagy functions as a self-digestion pathway promoting cell survival in an adverse environment and as a quality control mechanism by removing damaged organelles, toxic metabolites or intracellular pathogens.

Text mining of the figure suggests these Homo sapiens genes: BCKDHA, IL1A, DCSTAMP, IL6, HMGB1
